Regulog: DVU2934 - Desulfovibrionales
Species: Desulfovibrionales
Database: RegPrecise 3
Regulator family: Fis
Regulator type: Transcription factor
Regulation mode: activator
Genomes: Desulfovibrio desulfuricans G20 (1 genes); Desulfovibrio vulgaris Hildenborough (1 genes); Desulfovibrio vulgaris str. Miyazaki F (1 genes); Lawsonia intracellularis PHE/MN1-00 (1 genes); Desulfohalobium retbaense DSM 5692 (1 genes); Desulfomicrobium baculatum DSM 4028 (1 genes); Desulfovibrio salexigens DSM 2638 (1 genes)
Most common sites: TGTAAAAAAACCACA, GGTGTAAAAAACACA, TGTAAAAAACACACA, TGTGCAGAACACACA, TGCGTGGATGACACA, TGTTTATTTACAGCA

Regulated gene orthologs, most conserved first:
- lpxC (UDP-3-0-acyl N-acetylglucosamine deacetylase): 7 of 7 genomes (Dde_2986, DVU2917, DvMF_1446, LI0627, Dret_2081, Dbac_2789, Desal_2604)
